RHEA:41700: 1-O-hexadecyl-2-glutaryl-sn-glycero-3-phosphocholine + H2O = 1-O-hexadecyl-sn-glycero-3-phosphocholine + glutarate + H(+)

Left side:
- 1-O-hexadecyl-2-glutaryl-sn-glycero-3-phosphocholine [1-hexadecyl-2-glutaryl-sn-glycero-3-phosphocholine(1−)]: CHEBI:78371; formula C29H57NO9P, charge -1; SMILES CCCCCCCCCCCCCCCCOC[C@H](COP(=O)([O-])OCC[N+](C)(C)C)OC(=O)CCCC(=O)[O-]
- H2O [water]: CHEBI:15377; formula H2O, charge 0; SMILES O
Right side:
- 1-O-hexadecyl-sn-glycero-3-phosphocholine [lysophosphatidylcholine O-16:0/0:0]: CHEBI:64496; formula C24H52NO6P, charge 0; SMILES CCCCCCCCCCCCCCCCOC[C@@H](O)COP(=O)([O-])OCC[N+](C)(C)C
- glutarate [glutarate(2−)]: CHEBI:30921; formula C5H6O4, charge -2; SMILES O=C([O-])CCCC(=O)[O-]
- H(+) [hydron]: CHEBI:15378; formula H, charge 1; SMILES [H+]
Reaction SMILES (left to right): CCCCCCCCCCCCCCCCOC[C@H](COP(=O)([O-])OCC[N+](C)(C)C)OC(=O)CCCC(=O)[O-].[H]O[H]>>CCCCCCCCCCCCCCCCOC[C@@H](O)COP(=O)([O-])OCC[N+](C)(C)C.O=C([O-])CCCC(=O)[O-].[H+]
Status: approved, chemically balanced.

Enzymes curated in Swiss-Prot (4 proteins, 4 organisms):
- Bos taurus (Bovine): PAFAH2, Platelet-activating factor acetylhydrolase 2, cytoplasmic (P79106; physiological direction left-to-right; experimental; PMID:7673213)
- Homo sapiens (Human): PAFAH2, Platelet-activating factor acetylhydrolase 2, cytoplasmic (Q99487; physiological direction left-to-right; by similarity)
- Mus musculus (Mouse): Pafah2, Platelet-activating factor acetylhydrolase 2, cytoplasmic (Q8VDG7; physiological direction left-to-right; by similarity)
- Rattus norvegicus (Rat): Pafah2, Platelet-activating factor acetylhydrolase 2, cytoplasmic (P83006; physiological direction left-to-right; by similarity)

Literature: PMID:7673213
